Type: synthetic organic

Targets:
- kinase insert domain receptor [KDR] (inhibitor, inhibition; pKi 7.9; human; PMID 24140932)
- MET proto-oncogene, receptor tyrosine kinase [MET] (inhibitor, inhibition; pKi 7.4; human; PMID 24140932)

Ligand: pamufetinib